Il18+Il18r1+Il18rap
Organism: Mus musculus

Ligands in cell-cell communication lists:
- Il18 (Interleukin-18): listed by LIANA mouse consensus